Organism: Homo sapiens

Ligands in cell-cell communication lists:
1. EBI3+IL12A: listed by CellPhoneDB v5, ICELLNET v2; Signaling by Interleukin; ligand-receptor; Cytokine: type 1; PMID 22306691, 25919641

Receptor: IL6ST+IL12RB2